MNXR166963: reaction in the MetaNetX namespace

Reaction: 2 reduced [adrenodoxin] (MNXM1091352) + O2 (MNXM735438) + (22R)-hydroxycholesterol (MNXM90173) = 2 oxidized [adrenodoxin] (MNXM1091353) + (20R,22R)-20,22-dihydroxycholesterol (MNXM1200) + H2O (WATER)
Not balanced or not checked.
Compounds:
- reduced [adrenodoxin] (MNXM1091352; rheaG:9998)
- O2 (MNXM735438; chebi:15379), O2, charge 0, SMILES O=O
- (22R)-hydroxycholesterol (MNXM90173; chebi:67237), C27H46O2, charge 0, SMILES CC(C)CC[C@@H](O)[C@@H](C)[C@H]1CC[C@H]2[C@@H]3CC=C4C[C@@H](O)CC[C@]4(C)[C@H]3CC[C@]12C
- oxidized [adrenodoxin] (MNXM1091353; rheaG:9999)
- (20R,22R)-20,22-dihydroxycholesterol (MNXM1200; chebi:1294), C27H46O3, charge 0, SMILES CC(C)CC[C@@H](O)[C@](C)(O)[C@H]1CC[C@H]2[C@@H]3CC=C4C[C@@H](O)CC[C@]4(C)[C@H]3CC[C@]12C
- H2O (WATER; mnx:WATER), H2O, charge 0, SMILES [H]O[H]

The same reaction in each source database:
- Rhea 34339: (22R)-hydroxycholesterol + 2 reduced [adrenodoxin] + O2 + 2 H(+) = (20R,22R)-20,22-dihydroxycholesterol + 2 oxidized [adrenodoxin] + H2O
